Regulon: genR regulon
Species: Corynebacterium glutamicum ATCC 13032
Database: Abasy Atlas
Regulator gene: cg3352

Activated targets (13):
- cg0637, betaine aldehyde dehydrogenase (BADH) oxidoreductase: weak evidence
- cg0642: weak evidence
- cg0640, ferredoxin: weak evidence
- cg0641, short-chain dehydrogenase: weak evidence
- cg3354, aromatic-ring hydroxylase (flavoprotein monooxygenase): weak evidence
- cg0644: weak evidence
- cg0645, cytochrome P450: weak evidence
- cg3349, mycothiol-dependent maleylpyruvate isomerase: strong evidence
- cg3350, bifunctional enzyme 2-hydroxyhepta-2,4-diene-1,7-dioate isomerase/5-carboxymethyl-2-oxo-hex-3-ene-1,7-dioate decarboxylase: strong evidence
- cg0639, ferredoxin reductase: weak evidence
- cg0638, hypothetical protein: weak evidence
- genK (cg3353), benzoate transport protein: strong evidence
- cg3351, gentisate 1,2-dioxygenase oxidoreductase: strong evidence

Repressed targets (1):
- genR (cg3352), hypothetical protein: strong evidence
